MNXR189382: pyridoxine 5-dehydrogenase

Reaction: AH2 (MNXM1105763) + isopyridoxal (MNXM3037) = A (MNXM35) + pyridoxine (MNXM419)
Not balanced or not checked.
Compounds:
- AH2 (MNXM1105763; chebi:17499), H4*, charge 0, SMILES [H][*]([H])([H])[H]
- isopyridoxal (MNXM3037; chebi:17889), C8H9NO3, charge 0, SMILES CC1=C(O)C(CO)=C(C=O)C=N1
- A (MNXM35; chebi:13193), H4*, charge 0, SMILES [H][*]([H])([H])[H]
- pyridoxine (MNXM419; chebi:16709), C8H11NO3, charge 0, SMILES CC1=NC=C(CO)C(CO)=C1O
EC numbers: 1.1.99.9 (pyridoxine 5-dehydrogenase)

The same reaction in each source database:
- Rhea 14497: pyridoxine + A = isopyridoxal + AH2
